L-Tryptophan_biomass (cpd29815) in ModelSEED biochemistry

Formed in:
- L-Tryptophanyl-tRNA(Trp) <=> tRNA(Trp) + L-Tryptophan_biomass (rxn31131)
- L-Tryptophan <=> L-Tryptophan_biomass (rxn34292)